MNXR174195: MLTKb

Reaction: ATP + mitogen-activated-protein-kinase-kinase = ADP + mitogen-act-protein-kinase-kinase-P
Not balanced or not checked.
Compounds:
- ATP (MNXM3; chebi:30616), C10H12N5O13P3, charge -4, SMILES NC1=NC=NC2=C1N=CN2[C@@H]1O[C@H](COP(=O)([O-])OP(=O)([O-])OP(=O)([O-])[O-])[C@@H](O)[C@H]1O
- mitogen-activated-protein-kinase-kinase (MNXM531956; seedM:cpd28522)
- ADP (MNXM40333; chebi:456216), C10H12N5O10P2, charge -3, SMILES NC1=NC=NC2=C1N=CN2[C@@H]1O[C@H](COP(=O)([O-])OP(=O)([O-])[O-])[C@@H](O)[C@H]1O
- mitogen-act-protein-kinase-kinase-P (MNXM531955; seedM:cpd28521)
EC numbers: 2.7.11.25 (mitogen-activated protein kinase kinase kinase)

The same reaction in each source database:
- ModelSEED rxn17689 (MLTKb; 2.7.11.25-RXN.c; ATP:protein phosphotransferase (MAPKKKK-activated); MAP kinase kinase kinase; MAP3K; MAPKKK; MEK kinase; MEKK; MEKK1; MEKK2; MEKK3; MLK-like mitogen-activated protein triple kinase; MLTK; MLTKa; Mil/Raf; REKS; STK28; cMos; cRaf; mitogen-activated protein kinase kinase kinase): ATP + mitogen-activated-protein-kinase-kinase = ADP + mitogen-act-protein-kinase-kinase-P
- ModelSEED rxn37943 (2.7.11.25-RXN.e; ATP:protein phosphotransferase (MAPKKKK-activated); MAP kinase kinase kinase; MAP3K; MAPKKK; MEK kinase; MEKK; MEKK1; MEKK2; MEKK3; MLK-like mitogen-activated protein triple kinase; MLTK; MLTKa; MLTKb; Mil/Raf; REKS; STK28; cMos; cRaf; mitogen-activated protein kinase kinase kinase): ATP + mitogen-activated-protein-kinase-kinase = ADP + mitogen-act-protein-kinase-kinase-P
